sodium arsenite (part 15 of 66)
Homo sapiens, Comparative Toxicogenomics Database, MeSH C017947

- [sodium arsenite results in increased abundance of Arsenic] which results in increased expression of CERS2 mRNA (PMID 39836092)
- [[sodium arsenite results in increased abundance of Arsenic] co-treated with [manganese chloride results in increased abundance of Manganese]] results in increased expression of CERS6 mRNA (PMID 39836092)
- [sodium arsenite results in increased abundance of Arsenic] which results in increased expression of CERS6 mRNA (PMID 39836092)
- [[sodium arsenite results in increased abundance of Arsenic] co-treated with [manganese chloride results in increased abundance of Manganese]] results in decreased expression of CERT1 mRNA (PMID 39836092)
- [sodium arsenite results in increased abundance of Arsenic] which results in increased expression of CFAP36 mRNA (PMID 39836092)
- Dichlororibofuranosylbenzimidazole inhibits the reaction [sodium arsenite results in decreased expression of CFTR protein] (PMID 16121039)
- sodium arsenite inhibits the reaction [CFTR protein results in increased secretion of Chlorides] (PMID 16121039)
- [U 0126 results in decreased activity of MAPK1 protein] inhibits the reaction [sodium arsenite results in decreased expression of CFTR protein] (PMID 16121039)
- [U 0126 results in decreased activity of MAPK3 protein] inhibits the reaction [sodium arsenite results in decreased expression of CFTR protein] (PMID 16121039)
- [sodium arsenite affects the acetylation of H3-4 protein] which affects the methylation of CH25H promoter (PMID 18448484)
- [[sodium arsenite results in increased abundance of Arsenic] co-treated with [manganese chloride results in increased abundance of Manganese]] results in increased expression of CHAC1 mRNA (PMID 39836092)
- [sodium arsenite results in increased abundance of Arsenic] which results in increased expression of CHAC1 mRNA (PMID 39836092)
- [sodium arsenite results in increased abundance of arsenite] which results in increased expression of CHAC1 mRNA (PMID 38630284)
- [[sodium arsenite results in increased abundance of Arsenic] co-treated with [manganese chloride results in increased abundance of Manganese]] results in decreased expression of CHAF1A mRNA (PMID 39836092)
- [sodium arsenite results in increased abundance of Arsenic] which results in increased expression of CHCHD2 mRNA (PMID 39836092)
- [sodium arsenite results in increased abundance of Arsenic] which results in increased expression of CHCHD3 mRNA (PMID 39836092)
- [sodium arsenite results in increased abundance of Arsenic] which results in increased expression of CHCHD7 mRNA (PMID 39836092)
- [[sodium arsenite results in increased abundance of Arsenic] co-treated with [manganese chloride results in increased abundance of Manganese]] results in decreased expression of CHD3 mRNA (PMID 39836092)
- [sodium arsenite results in increased abundance of Arsenic] which results in decreased expression of CHD3 mRNA (PMID 39836092)
- [sodium arsenite co-treated with lead acetate] results in decreased expression of CHD8 protein (PMID 38072110)
- CHEK2 protein affects the reaction [sodium arsenite results in increased expression of RIPK2 mRNA modified form] (PMID 24865968)
- sodium arsenite promotes the reaction [CHEK2 protein results in increased phosphorylation of ELAVL1 protein] (PMID 24865968)
- [sodium arsenite promotes the reaction [CHEK2 protein results in increased phosphorylation of ELAVL1 protein]] promotes the reaction [[ELAVL1 protein binds to TRA2B exon] which results in increased expression of TRA2B mRNA modified form] (PMID 24865968)
- [sodium arsenite results in increased abundance of Arsenic] which results in decreased phosphorylation of CHEK2 protein (PMID 35513056)
- [sodium arsenite results in increased abundance of Arsenic] which results in decreased expression of CHFR mRNA (PMID 39836092)
- [[sodium arsenite results in increased abundance of Arsenic] co-treated with [manganese chloride results in increased abundance of Manganese]] results in increased expression of CHID1 mRNA (PMID 39836092)
- [sodium arsenite results in increased abundance of Arsenic] which results in increased expression of CHID1 mRNA (PMID 39836092)
- [sodium arsenite results in increased abundance of Arsenic] which results in decreased expression of CHKB mRNA (PMID 39836092)
- [sodium arsenite results in increased abundance of Arsenic] which results in increased expression of CHMP1B mRNA (PMID 39836092)
- [[sodium arsenite results in increased abundance of Arsenic] co-treated with [manganese chloride results in increased abundance of Manganese]] results in increased expression of CHMP2B mRNA (PMID 39836092)
- [sodium arsenite results in increased abundance of Arsenic] which results in increased expression of CHMP2B mRNA (PMID 39836092)
- [sodium arsenite results in increased abundance of Arsenic] which results in increased expression of CHMP5 mRNA (PMID 39836092)
- [sodium arsenite results in increased abundance of Arsenic] which results in decreased expression of CHN1 mRNA (PMID 39836092)
- [sodium arsenite co-treated with lead acetate] results in increased expression of CHORDC1 protein (PMID 38072110)
- [[sodium arsenite results in increased abundance of Arsenic] co-treated with [manganese chloride results in increased abundance of Manganese]] results in increased expression of CHORDC1 mRNA (PMID 39836092)
- [sodium arsenite results in increased abundance of Arsenic] which results in increased expression of CHORDC1 mRNA (PMID 39836092)
- [sodium arsenite co-treated with lead acetate] results in decreased expression of CHPF protein (PMID 38072110)
- [sodium arsenite results in increased abundance of Arsenic] which results in decreased expression of CHRDL1 mRNA (PMID 39836092)
- [[sodium arsenite results in increased abundance of Arsenic] co-treated with [manganese chloride results in increased abundance of Manganese]] results in decreased expression of CHST1 mRNA (PMID 39836092)
- [sodium arsenite results in increased abundance of Arsenic] which results in increased expression of CHST12 mRNA (PMID 39836092)
- [[sodium arsenite results in increased abundance of Arsenic] co-treated with [manganese chloride results in increased abundance of Manganese]] results in increased expression of CHST15 mRNA (PMID 39836092)
- [sodium arsenite results in increased abundance of Arsenic] which results in increased expression of CHST15 mRNA (PMID 39836092)
- [[sodium arsenite results in increased abundance of Arsenic] co-treated with [manganese chloride results in increased abundance of Manganese]] results in decreased expression of CHTF8 mRNA (PMID 39836092)
- [sodium arsenite results in increased abundance of Arsenic] which results in decreased expression of CHTF8 mRNA (PMID 39836092)
- LCN2 mutant form inhibits the reaction [sodium arsenite results in increased phosphorylation of CHUK protein] (PMID 24570342)
- [[sodium arsenite results in increased abundance of Arsenic] co-treated with [manganese chloride results in increased abundance of Manganese]] results in increased expression of CHUK mRNA (PMID 39836092)
- [sodium arsenite results in increased abundance of Arsenic] which results in increased expression of CHUK mRNA (PMID 39836092)
- [[sodium arsenite results in increased abundance of Arsenic] co-treated with [manganese chloride results in increased abundance of Manganese]] results in increased expression of CIAO2A mRNA (PMID 39836092)
- [sodium arsenite results in increased abundance of Arsenic] which results in increased expression of CIAO2A mRNA (PMID 39836092)
- [sodium arsenite results in increased abundance of Arsenic] which results in increased expression of CIAO2B mRNA (PMID 39836092)
- [[sodium arsenite results in increased abundance of Arsenic] co-treated with [manganese chloride results in increased abundance of Manganese]] results in increased expression of CIBAR1 mRNA (PMID 39836092)
- [sodium arsenite results in increased abundance of Arsenic] which results in increased expression of CIBAR1 mRNA (PMID 39836092)
- [[sodium arsenite results in increased abundance of Arsenic] co-treated with [manganese chloride results in increased abundance of Manganese]] results in increased expression of CILK1 mRNA (PMID 39836092)
- [sodium arsenite results in increased abundance of Arsenic] which results in increased expression of CILK1 mRNA (PMID 39836092)
- [[sodium arsenite results in increased abundance of Arsenic] co-treated with [manganese chloride results in increased abundance of Manganese]] results in increased expression of CINP mRNA (PMID 39836092)
- [sodium arsenite co-treated with Tretinoin] results in increased expression of CIRBP protein (PMID 39571964)
- [[sodium arsenite results in increased abundance of Arsenic] co-treated with [manganese chloride results in increased abundance of Manganese]] results in decreased expression of CIRBP mRNA (PMID 39836092)
- [sodium arsenite results in increased abundance of Arsenic] which results in decreased expression of CIRBP mRNA (PMID 39836092)
- [[sodium arsenite results in increased abundance of Arsenic] co-treated with [manganese chloride results in increased abundance of Manganese]] results in increased expression of CISD3 mRNA (PMID 39836092)
- [sodium arsenite results in increased abundance of Arsenic] which results in increased expression of CISD3 mRNA (PMID 39836092)
- sodium arsenite inhibits the reaction [IL6 protein results in increased expression of CISH mRNA] (PMID 15116095)
- [[sodium arsenite results in increased abundance of Arsenic] co-treated with [manganese chloride results in increased abundance of Manganese]] results in decreased expression of CITED2 mRNA (PMID 39836092)
- [sodium arsenite results in increased abundance of Arsenic] which results in decreased expression of CITED2 mRNA (PMID 39836092)
- [sodium arsenite results in increased abundance of arsenite] which results in increased expression of CITED2 mRNA (PMID 38630284)
- [sodium arsenite co-treated with Cadmium Chloride co-treated with chromic oxide co-treated with chromous chloride co-treated with lead acetate] results in decreased expression of CKB mRNA (PMID 12634122)
- [sodium arsenite results in increased abundance of Arsenic] which results in increased expression of CKB mRNA (PMID 39836092)
- [sodium arsenite co-treated with Cadmium Chloride co-treated with chromic oxide co-treated with chromous chloride co-treated with lead acetate] results in decreased expression of CKM mRNA (PMID 12634122)
- [[sodium arsenite results in increased abundance of Arsenic] co-treated with [manganese chloride results in increased abundance of Manganese]] results in increased expression of CKMT1A mRNA (PMID 39836092)
- [sodium arsenite results in increased abundance of arsenite] which results in decreased expression of CLCA4 mRNA (PMID 38630284)
- [[sodium arsenite results in increased abundance of Arsenic] co-treated with [manganese chloride results in increased abundance of Manganese]] results in increased expression of CLCF1 mRNA (PMID 39836092)
- [sodium arsenite results in increased abundance of Arsenic] which results in increased expression of CLCF1 mRNA (PMID 39836092)
- [[sodium arsenite results in increased abundance of Arsenic] co-treated with [manganese chloride results in increased abundance of Manganese]] results in decreased expression of CLCN6 mRNA (PMID 39836092)
- [sodium arsenite results in increased abundance of Arsenic] which results in decreased expression of CLCN6 mRNA (PMID 39836092)
- ferulic acid inhibits the reaction [[sodium arsenite results in increased abundance of Arsenic] which results in decreased expression of CLDN1 protein] (PMID 38881217)
- [sodium arsenite results in increased abundance of Arsenic] which results in decreased expression of CLDN1 protein (PMID 38881217)
- [sodium arsenite results in increased abundance of Arsenic] which results in decreased expression of CLDN11 mRNA (PMID 39836092)
- [[sodium arsenite results in increased abundance of Arsenic] co-treated with [manganese chloride results in increased abundance of Manganese]] results in increased expression of CLDN12 mRNA (PMID 39836092)
- [sodium arsenite results in increased abundance of Arsenic] which results in increased expression of CLDN12 mRNA (PMID 39836092)
- [[sodium arsenite results in increased abundance of Arsenic] co-treated with [manganese chloride results in increased abundance of Manganese]] results in decreased expression of CLGN mRNA (PMID 39836092)
- [[sodium arsenite results in increased abundance of Arsenic] co-treated with [manganese chloride results in increased abundance of Manganese]] results in decreased expression of CLIP2 mRNA (PMID 39836092)
- [sodium arsenite co-treated with lead acetate] results in increased expression of CLIP3 protein (PMID 38072110)
- [sodium arsenite results in increased abundance of Arsenic] which results in increased expression of CLIP3 mRNA (PMID 39836092)
- [[sodium arsenite results in increased abundance of Arsenic] co-treated with [manganese chloride results in increased abundance of Manganese]] results in increased expression of CLIP4 mRNA (PMID 39836092)
- [sodium arsenite results in increased abundance of Arsenic] which results in increased expression of CLIP4 mRNA (PMID 39836092)
- [[sodium arsenite results in increased abundance of Arsenic] co-treated with [manganese chloride results in increased abundance of Manganese]] results in increased expression of CLMP mRNA (PMID 39836092)
- [sodium arsenite results in increased abundance of Arsenic] which results in increased expression of CLMP mRNA (PMID 39836092)
- [[sodium arsenite results in increased abundance of Arsenic] co-treated with [manganese chloride results in increased abundance of Manganese]] results in decreased expression of CLN5 mRNA (PMID 39836092)
- [sodium arsenite results in increased abundance of Arsenic] which results in decreased expression of CLN5 mRNA (PMID 39836092)
- [[sodium arsenite results in increased abundance of Arsenic] co-treated with [manganese chloride results in increased abundance of Manganese]] results in increased expression of CLN8 mRNA (PMID 39836092)
- [sodium arsenite results in increased abundance of Arsenic] which results in increased expression of CLN8 mRNA (PMID 39836092)
- [[sodium arsenite results in increased abundance of Arsenic] co-treated with [manganese chloride results in increased abundance of Manganese]] results in increased expression of CLPP mRNA (PMID 39836092)
- [sodium arsenite results in increased abundance of Arsenic] which results in increased expression of CLPP mRNA (PMID 39836092)
- [[sodium arsenite results in increased abundance of Arsenic] co-treated with [manganese chloride results in increased abundance of Manganese]] results in increased expression of CLPTM1 mRNA (PMID 39836092)
- [sodium arsenite results in increased abundance of Arsenic] which results in increased expression of CLPTM1 mRNA (PMID 39836092)
- [sodium arsenite co-treated with lead acetate] results in decreased expression of CLSTN1 protein (PMID 38072110)
- [[sodium arsenite results in increased abundance of Arsenic] co-treated with [manganese chloride results in increased abundance of Manganese]] results in decreased expression of CLSTN1 mRNA (PMID 39836092)
- [sodium arsenite results in increased abundance of Arsenic] which results in decreased expression of CLSTN1 mRNA (PMID 39836092)
- [[sodium arsenite results in increased abundance of Arsenic] co-treated with [manganese chloride results in increased abundance of Manganese]] results in decreased expression of CLSTN3 mRNA (PMID 39836092)
- [sodium arsenite results in increased abundance of Arsenic] which results in decreased expression of CLSTN3 mRNA (PMID 39836092)
- [sodium arsenite co-treated with Tretinoin] results in increased expression of CLTA protein (PMID 39571964)
- [[sodium arsenite results in increased abundance of Arsenic] co-treated with [manganese chloride results in increased abundance of Manganese]] results in increased expression of CLTB mRNA (PMID 39836092)
- [sodium arsenite results in increased abundance of Arsenic] which results in increased expression of CLTB mRNA (PMID 39836092)
- [sodium arsenite co-treated with Tretinoin] results in increased expression of CLU protein (PMID 39571964)
- sodium arsenite inhibits the reaction [CLU protein binds to Ribonucleotides] (PMID 30528433)
- [sodium arsenite results in increased abundance of Arsenic] which results in increased expression of CLUAP1 mRNA (PMID 39836092)
- [sodium arsenite co-treated with lead acetate] results in increased expression of CLYBL protein (PMID 38072110)
- [sodium arsenite co-treated with Tretinoin] results in decreased expression of CLYBL protein (PMID 39571964)
- [sodium arsenite results in increased abundance of Arsenic] which results in increased expression of CMAS mRNA (PMID 39836092)
- [sodium arsenite results in increased abundance of Arsenic] which results in increased expression of CMC1 mRNA (PMID 39836092)
- [sodium arsenite results in increased abundance of Arsenic] which results in increased expression of CMC2 mRNA (PMID 39836092)
- [sodium arsenite results in increased abundance of Arsenic] which results in increased expression of CMSS1 mRNA (PMID 39836092)
- [sodium arsenite results in increased abundance of Arsenic] which results in decreased expression of CMTM3 mRNA (PMID 39836092)
- [[sodium arsenite results in increased abundance of Arsenic] co-treated with [manganese chloride results in increased abundance of Manganese]] results in increased expression of CMTM6 mRNA (PMID 39836092)
- [sodium arsenite results in increased abundance of Arsenic] which results in increased expression of CMTM6 mRNA (PMID 39836092)
- [[sodium arsenite results in increased abundance of Arsenic] co-treated with [manganese chloride results in increased abundance of Manganese]] results in increased expression of CMTM7 mRNA (PMID 39836092)
- [sodium arsenite results in increased abundance of arsenite] which results in increased expression of CNBP mRNA (PMID 32076005)
- [[sodium arsenite results in increased abundance of Arsenic] co-treated with [manganese chloride results in increased abundance of Manganese]] results in increased expression of CNEP1R1 mRNA (PMID 39836092)
- [sodium arsenite results in increased abundance of Arsenic] which results in increased expression of CNIH1 mRNA (PMID 39836092)
- [[sodium arsenite results in increased abundance of Arsenic] co-treated with [manganese chloride results in increased abundance of Manganese]] results in decreased expression of CNIH2 mRNA (PMID 39836092)
- [sodium arsenite results in increased abundance of Arsenic] which results in decreased expression of CNIH2 mRNA (PMID 39836092)
- [[sodium arsenite results in increased abundance of Arsenic] co-treated with [manganese chloride results in increased abundance of Manganese]] results in decreased expression of CNKSR2 mRNA (PMID 39836092)
- [sodium arsenite results in increased abundance of Arsenic] which results in decreased expression of CNKSR2 mRNA (PMID 39836092)
- [[sodium arsenite results in increased abundance of Arsenic] co-treated with [manganese chloride results in increased abundance of Manganese]] results in decreased expression of CNKSR3 mRNA (PMID 39836092)
- [sodium arsenite results in increased abundance of Arsenic] which results in decreased expression of CNKSR3 mRNA (PMID 39836092)
- [sodium arsenite results in increased abundance of Arsenic] which results in decreased expression of CNN1 mRNA (PMID 39836092)
- [sodium arsenite results in increased abundance of Arsenic] which results in increased expression of CNNM2 mRNA (PMID 39836092)
- [[sodium arsenite results in increased abundance of Arsenic] co-treated with [manganese chloride results in increased abundance of Manganese]] results in increased expression of CNNM4 mRNA (PMID 39836092)
- [sodium arsenite results in increased abundance of Arsenic] which results in increased expression of CNNM4 mRNA (PMID 39836092)
- [sodium arsenite results in increased abundance of Arsenic] which results in decreased expression of CNOT10 mRNA (PMID 39836092)
- [[sodium arsenite results in increased abundance of Arsenic] co-treated with [manganese chloride results in increased abundance of Manganese]] results in increased expression of CNOT11 mRNA (PMID 39836092)
- [sodium arsenite results in increased abundance of Arsenic] which results in increased expression of CNOT11 mRNA (PMID 39836092)
- [sodium arsenite results in increased abundance of Arsenic] which results in increased expression of CNOT4 mRNA (PMID 39836092)
- [sodium arsenite results in increased abundance of Arsenic] which results in decreased expression of CNOT6 mRNA (PMID 39836092)
- [sodium arsenite results in increased abundance of Arsenic] which results in increased expression of CNOT7 mRNA (PMID 39836092)
- [sodium arsenite results in increased abundance of Arsenic] which results in increased expression of CNPPD1 mRNA (PMID 39836092)
- [[sodium arsenite results in increased abundance of Arsenic] co-treated with [manganese chloride results in increased abundance of Manganese]] results in decreased expression of CNPY3 mRNA (PMID 39836092)
- [sodium arsenite results in increased abundance of Arsenic] which results in decreased expression of CNPY3 mRNA (PMID 39836092)
- [sodium arsenite co-treated with Tretinoin] results in increased expression of CNRIP1 protein (PMID 39571964)
- [[sodium arsenite results in increased abundance of Arsenic] co-treated with [manganese chloride results in increased abundance of Manganese]] results in decreased expression of CNTLN mRNA (PMID 39836092)
- [sodium arsenite results in increased abundance of Arsenic] which results in decreased expression of CNTNAP1 mRNA (PMID 39836092)
- [[sodium arsenite results in increased abundance of Arsenic] co-treated with [manganese chloride results in increased abundance of Manganese]] results in decreased expression of CNTNAP3 mRNA (PMID 39836092)
- [sodium arsenite results in increased abundance of Arsenic] which results in decreased expression of CNTNAP3 mRNA (PMID 39836092)
- [[sodium arsenite results in increased abundance of Arsenic] co-treated with [manganese chloride results in increased abundance of Manganese]] results in decreased expression of CNTNAP3B mRNA (PMID 39836092)
- [sodium arsenite results in increased abundance of Arsenic] which results in decreased expression of CNTNAP3B mRNA (PMID 39836092)
- [[sodium arsenite results in increased abundance of Arsenic] co-treated with [manganese chloride results in increased abundance of Manganese]] results in decreased expression of CNTROB mRNA (PMID 39836092)
- [sodium arsenite results in increased abundance of Arsenic] which results in decreased expression of CNTROB mRNA (PMID 39836092)
- [sodium arsenite results in increased abundance of Arsenic] which results in decreased expression of COA5 mRNA (PMID 39836092)
- [[sodium arsenite results in increased abundance of Arsenic] co-treated with [manganese chloride results in increased abundance of Manganese]] results in increased expression of COA6 mRNA (PMID 39836092)
- [sodium arsenite results in increased abundance of Arsenic] which results in increased expression of COA6 mRNA (PMID 39836092)
- [[sodium arsenite results in increased abundance of Arsenic] co-treated with [manganese chloride results in increased abundance of Manganese]] results in increased expression of COA7 mRNA (PMID 39836092)
- [sodium arsenite results in increased abundance of Arsenic] which results in increased expression of COA7 mRNA (PMID 39836092)
- [[sodium arsenite results in increased abundance of Arsenic] co-treated with [manganese chloride results in increased abundance of Manganese]] results in increased expression of COASY mRNA (PMID 39836092)
- [sodium arsenite results in increased abundance of Arsenic] which results in increased expression of COASY mRNA (PMID 39836092)
- [[sodium arsenite results in increased abundance of Arsenic] co-treated with [manganese chloride results in increased abundance of Manganese]] results in decreased expression of COG4 mRNA (PMID 39836092)
- [sodium arsenite results in increased abundance of Arsenic] which results in decreased expression of COG4 mRNA (PMID 39836092)
- [sodium arsenite results in increased abundance of Arsenic] which results in increased expression of COG6 mRNA (PMID 39836092)
- [[sodium arsenite results in increased abundance of Arsenic] co-treated with [manganese chloride results in increased abundance of Manganese]] results in decreased expression of COL12A1 mRNA (PMID 39836092)
- [sodium arsenite results in increased abundance of Arsenic] which results in decreased expression of COL12A1 mRNA (PMID 39836092)
- sodium arsenite results in decreased expression of and affects the splicing of COL15A1 mRNA (PMID 25879800)
- [2,2',4,4'-tetrabromodiphenyl ether co-treated with [sodium arsenite results in increased abundance of Arsenic]] results in increased expression of COL1A1 mRNA (PMID 39922519)
- 3-methyladenine inhibits the reaction [sodium arsenite results in increased expression of COL1A1 protein] (PMID 38477077)
- Chloroquine inhibits the reaction [sodium arsenite results in increased expression of COL1A1 protein] (PMID 38477077)
- PLIN2 protein affects the reaction [sodium arsenite results in increased expression of COL1A1 protein] (PMID 39700776)
- SESN2 protein affects the reaction [sodium arsenite results in increased expression of COL1A1 protein] (PMID 38477077)
- [sodium arsenite results in increased abundance of Arsenic] which results in decreased expression of COL1A1 mRNA (PMID 39836092)
- Ethanol inhibits the reaction [sodium arsenite results in increased expression of COL1A2 mRNA] (PMID 18182400)
- sodium arsenite results in increased expression of and affects the splicing of COL24A1 mRNA (PMID 25879800)
- sodium arsenite results in decreased expression of and affects the splicing of COL25A1 mRNA (PMID 25879800)
- [[sodium arsenite results in increased abundance of Arsenic] co-treated with [manganese chloride results in increased abundance of Manganese]] results in increased expression of COL4A1 mRNA (PMID 39836092)
- [sodium arsenite results in increased abundance of Arsenic] which results in decreased expression of COL5A1 mRNA (PMID 39836092)
- sodium arsenite results in decreased expression of and affects the splicing of COL5A2 mRNA (PMID 25879800)
- [sodium arsenite co-treated with Cadmium Chloride co-treated with chromic oxide co-treated with chromous chloride co-treated with lead acetate] results in increased expression of COL6A2 mRNA (PMID 12634122)
- [[sodium arsenite results in increased abundance of Arsenic] co-treated with [manganese chloride results in increased abundance of Manganese]] results in decreased expression of COL6A3 mRNA (PMID 39836092)
- [sodium arsenite results in increased abundance of Arsenic] which results in decreased expression of COL6A3 mRNA (PMID 39836092)
- [[sodium arsenite results in increased abundance of Arsenic] co-treated with [manganese chloride results in increased abundance of Manganese]] results in decreased expression of COLEC12 mRNA (PMID 39836092)
- [sodium arsenite results in increased abundance of Arsenic] which results in decreased expression of COLEC12 mRNA (PMID 39836092)
- [Estradiol co-treated with [sodium arsenite results in increased abundance of Arsenic]] results in decreased expression of COMT protein (PMID 35747940)
- [sodium arsenite results in increased abundance of Arsenic] which results in increased expression of COPE mRNA (PMID 39836092)
- [[sodium arsenite results in increased abundance of Arsenic] co-treated with [manganese chloride results in increased abundance of Manganese]] results in increased expression of COPS2 mRNA (PMID 39836092)
- [sodium arsenite results in increased abundance of Arsenic] which results in decreased expression of COPS7B mRNA (PMID 39836092)
- [sodium arsenite results in increased abundance of Arsenic] which results in increased expression of COPS9 mRNA (PMID 39836092)
- [[sodium arsenite results in increased abundance of Arsenic] co-treated with [manganese chloride results in increased abundance of Manganese]] results in decreased expression of COQ10A mRNA (PMID 39836092)
- [sodium arsenite results in increased abundance of Arsenic] which results in decreased expression of COQ10A mRNA (PMID 39836092)
- [sodium arsenite results in increased abundance of Arsenic] which results in increased expression of COQ10B mRNA (PMID 39836092)
- [[sodium arsenite results in increased abundance of Arsenic] co-treated with [manganese chloride results in increased abundance of Manganese]] results in decreased expression of COQ2 mRNA (PMID 39836092)
- [sodium arsenite results in increased abundance of Arsenic] which results in decreased expression of COQ2 mRNA (PMID 39836092)
- [[sodium arsenite results in increased abundance of Arsenic] co-treated with [manganese chloride results in increased abundance of Manganese]] results in decreased expression of COQ7 mRNA (PMID 39836092)
- [sodium arsenite co-treated with sodium arsenite deficiency] results in increased expression of CORO1B mRNA (PMID 28336213)
- [[sodium arsenite results in increased abundance of Arsenic] co-treated with [manganese chloride results in increased abundance of Manganese]] results in decreased expression of CORO2A mRNA (PMID 39836092)
- [sodium arsenite co-treated with Tretinoin] results in decreased expression of COX17 protein (PMID 39571964)
- [sodium arsenite results in increased abundance of Arsenic] which results in increased expression of COX17 mRNA (PMID 39836092)
- [sodium arsenite co-treated with Tretinoin] results in decreased expression of COX2 protein (PMID 39571964)
- [sodium arsenite results in increased abundance of Arsenic] which results in increased expression of COX6A1 mRNA (PMID 39836092)
- [sodium arsenite results in increased abundance of Arsenic] which results in increased expression of COX6B1 mRNA (PMID 39836092)
